microRNA 7
KEGG ortholog K17365
Symbol: MIR7

## Pathways
MicroRNAs in cancer (map05206)

## Functional classification
KEGG Orthology (KO) > Brite Hierarchies > RNA family > Non-coding RNAs
Non-coding RNAs > Other eukaryotic RNA > Micro RNA

## Genes in model organisms
Homo sapiens (human): MIR3529, MIR7-1, MIR7-2, MIR7-3
Mus musculus (house mouse): Mir7b, Mir7-2, Mir7-1
Drosophila melanogaster (fruit fly): mir-7
Rattus norvegicus (rat): Mir7-1, Mir7b, Mir7-2
Danio rerio (zebrafish): mir7a-3, dre-mir-7ba, mir7a-1, mir7a-2

## References
Reddy SD et al. MicroRNA-7, a homeobox D10 target, inhibits p21-activated kinase 1 and regulates its functions. Cancer Res 68:8195-200 (2008) doi:10.1158/0008-5472.CAN-08-2103
